Pathway figure: Methylation Patterns of DKK1, DKK3 and GSK3B Are Accompanied with Different Expression Levels in Human Astrocytoma
Paper: Methylation Patterns of DKK1, DKK3 and GSK3β Are Accompanied with Different Expression Levels in Human Astrocytoma. Anja Kafka, et al. Cancers (Basel). 2021 Jun;13(11):2530. PMC8196684, F1
Text mining of the figure suggests these Homo sapiens genes: GSK3B, CTNNB1, APC, LRP6, LRP5

Caption: Overview of Wnt signaling pathway. (a) In the canonical Wnt pathway, DKK directly competes with Wnt for binding to LRP6. When DKK binds to the receptor, cytosolic pool of β-catenin is maintained at low levels through proteasomal degradation, due to its phosphorylation by the complex consisting of Axin/APC/CK1/GSK-3β. (b) Binding of Wnt to receptors Fz/LRP leads to the recruitment of components of the destruction complex to the membrane. This prevents phosphorylation and degradation of β-catenin, resulting in its accumulation in the cytoplasm. Stabilized β-catenin translocates into the nucleus and activates transcription of Wnt target genes.
